# ABCA1, ATP-binding cassette, sub-family A (ABC1), member 1 (Homo sapiens)

Lipid-related gene in the LIPID MAPS Proteome Database (LMP000578). Gene ID 19. UniProt O95477.

Synonyms: ABC-1; ABC1; CERP; HDLDT1; TGD
Map Location: 9q31.1
Summary: The membrane-associated protein encoded by this gene is a member of the superfamily of ATP-binding cassette (ABC) transporters. ABC proteins transport various molecules across extra- and intracellular membranes. ABC genes are divided into seven distinct subfamilies (ABC1, MDR/TAP, MRP, ALD, OABP, GCN20, White). This protein is a member of the ABC1 subfamily. Members of the ABC1 subfamily comprise the only major ABC subfamily found exclusively in multicellular eukaryotes. With cholesterol as its substrate, this protein functions as a cholesteral efflux pump in the cellular lipid removal pathway. Mutations in this gene have been associated with Tangier's disease and familial high-density lipoprotein deficiency. [provided by RefSeq, Jul 2008]
Similarity: Belongs to the ABC transporter superfamily.
KEGG pathways: ABC transporters; Fat digestion and absorption
GO function: ATPase activity (IEA); ATP binding (IEA)
Domains: AAA+ ATPase domain; ABC transporter A, ABCA; ABC transporter, conserved site; ABC_transporter-like; P-loop containing nucleoside triphosphate hydrolase